FOXP1: innate immunity interactions
Curated in InnateDB. Organism: Homo sapiens.

FOXP1 interacts with ELAVL1 (physical association; FOXP1 rna). anti bait coimmunoprecipitation, epithelial cell, cervical cancer cell line, PMID 19322201
FOXP1 interacts with PRDM1 (physical association; FOXP1 dna). chromatin immunoprecipitation assay, B cell, plasmacytoma cell line, PMID 20421211